# hsa-miR-133a-3p

Organism: Homo sapiens
Source: DIANA-TarBase

Experimentally supported targets (119):
- DYNLT3 (dynein light chain Tctex-type 3)
- CFAP20 (cilia and flagella associated protein 20)
- CYCS (cytochrome c, somatic)
- FCHSD2 (FCH and double SH3 domains 2)
- LDB2 (LIM domain binding 2)
- RBM23 (RNA binding motif protein 23)
- CSNK1G3 (casein kinase 1 gamma 3)
- PUDP (pseudouridine 5'-phosphatase)
- TULP4 (TUB like protein 4)
- TJP2 (tight junction protein 2)
- GANAB (glucosidase II alpha subunit)
- NAP1L1 (nucleosome assembly protein 1 like 1)
- COX7C (cytochrome c oxidase subunit 7C)
- FBH1 (F-box DNA helicase 1)
- KLF6 (KLF transcription factor 6)
- CFH (complement factor H)
- JAK1 (Janus kinase 1)
- GPRC5A (G protein-coupled receptor class C group 5 member A)
- YWHAQ (tyrosine 3-monooxygenase/tryptophan 5-monooxygenase activation protein theta)
- FGD6 (FYVE, RhoGEF and PH domain containing 6)
- PTPRM (protein tyrosine phosphatase receptor type M)
- TMTC3 (transmembrane O-mannosyltransferase targeting cadherins 3)
- TEP1 (telomerase associated protein 1)
- SLC8A1 (solute carrier family 8 member A1)
- FOCAD (focadhesin)
- COX6A1 (cytochrome c oxidase subunit 6A1)
- ACVR1B (activin A receptor type 1B)
- SACM1L (SAC1 like phosphatidylinositide phosphatase)
- NOLC1 (nucleolar and coiled-body phosphoprotein 1)
- MTCL3 (MTCL family member 3)
- NR3C1 (nuclear receptor subfamily 3 group C member 1)
- FXR2 (FMR1 autosomal homolog 2)
- RAB27A (RAB27A, member RAS oncogene family)
- TEX2 (testis expressed 2)
- PITPNM2 (phosphatidylinositol transfer protein membrane associated 2)
- ODC1 (ornithine decarboxylase 1)
- LRRC40 (leucine rich repeat containing 40)
- DHX9 (DExH-box helicase 9)
- SRSF10 (serine and arginine rich splicing factor 10)
- KDM3A (lysine demethylase 3A)
- POLN (DNA polymerase nu)
- IMPA2 (inositol monophosphatase 2)
- MAP3K2 (mitogen-activated protein kinase kinase kinase 2)
- RBCK1 (RANBP2-type and C3HC4-type zinc finger containing 1)
- ZKSCAN1 (zinc finger with KRAB and SCAN domains 1)
- EIF4A2 (eukaryotic translation initiation factor 4A2)
- SMAD1 (SMAD family member 1)
- PHTF2 (putative homeodomain transcription factor 2)
- ICMT (isoprenylcysteine carboxyl methyltransferase)
- PEDS1-UBE2V1 (PEDS1-UBE2V1 readthrough)
- PCF11 (PCF11 cleavage and polyadenylation factor subunit)
- ATPSCKMT (ATP synthase c subunit lysine N-methyltransferase)
- TTN (titin)
- SLC30A1 (solute carrier family 30 member 1)
- PAPSS2 (3'-phosphoadenosine 5'-phosphosulfate synthase 2)
- MYBBP1A (MYB binding protein 1a)
- SESN3 (sestrin 3)
- RUFY3 (RUN and FYVE domain containing 3)
- MRFAP1 (Morf4 family associated protein 1)
- TNFRSF11A (TNF receptor superfamily member 11a)
- BBX (BBX high mobility group box domain containing)
- GABARAPL1 (GABA type A receptor associated protein like 1)
- DCUN1D4 (defective in cullin neddylation 1 domain containing 4)
- PTMA (prothymosin alpha)
- LRP8 (LDL receptor related protein 8)
- SCG2 (secretogranin II)
- MMGT1 (membrane magnesium transporter 1)
- EIF4A1 (eukaryotic translation initiation factor 4A1)
- ADGRA3 (adhesion G protein-coupled receptor A3)
- GCH1 (GTP cyclohydrolase 1)
- EHMT1 (euchromatic histone lysine methyltransferase 1)
- CHST9 (carbohydrate sulfotransferase 9)
- OSBPL9 (oxysterol binding protein like 9)
- FBXO3 (F-box protein 3)
- JDP2 (Jun dimerization protein 2)
- SAR1B (secretion associated Ras related GTPase 1B)
- LATS1 (large tumor suppressor kinase 1)
- TTYH3 (tweety family member 3)
- ZBTB7B (zinc finger and BTB domain containing 7B)
- SKA2 (spindle and kinetochore associated complex subunit 2)
- CFAP43 (cilia and flagella associated protein 43)
- PER3 (period circadian regulator 3)
- YPEL3 (yippee like 3)
- RBBP6 (RB binding protein 6, ubiquitin ligase)
- TM7SF3 (transmembrane 7 superfamily member 3)
- YPEL2 (yippee like 2)
- ERLN (endoregulin)
- SNAP25 (synaptosome associated protein 25)
- BRAP (BRCA1 associated protein)
- VAT1 (vesicle amine transport 1)
- SUMO1 (small ubiquitin like modifier 1)
- SUMF2 (sulfatase modifying factor 2)
- HNRNPH3 (heterogeneous nuclear ribonucleoprotein H3)
- ARMCX1 (armadillo repeat containing X-linked 1)
- DST (dystonin)
- KIFBP (kinesin family binding protein)
- COX7A2 (cytochrome c oxidase subunit 7A2)
- UBE2E3 (ubiquitin conjugating enzyme E2 E3)
- PNP (purine nucleoside phosphorylase)
- RCE1 (Ras converting CAAX endopeptidase 1)
- KLHL42 (kelch like family member 42)
- AHNAK (AHNAK nucleoprotein)
- SP1 (Sp1 transcription factor)
- FADS2 (fatty acid desaturase 2)
- PHF3 (PHD finger protein 3)
- SLC25A12 (solute carrier family 25 member 12)
- TTLL5 (tubulin tyrosine ligase like 5)
- STC1 (stanniocalcin 1)
- MLLT10 (MLLT10 histone lysine methyltransferase DOT1L cofactor)
- BLOC1S6 (biogenesis of lysosomal organelles complex 1 subunit 6)
- PVR (PVR cell adhesion molecule)
- MCCC1 (methylcrotonyl-CoA carboxylase subunit 1)
- COL6A3 (collagen type VI alpha 3 chain)
- CELF1 (CUGBP Elav-like family member 1)
- FAM199X (family with sequence similarity 199, X-linked)
- NLRX1 (NLR family member X1)
- RASSF4 (Ras association domain family member 4)
- PARP1 (poly(ADP-ribose) polymerase 1)
- ANKHD1-EIF4EBP3 (ANKHD1-EIF4EBP3 readthrough)
